Regulon: SCO1410 regulon
Organism: Streptomyces avermitilis MA-4680
Source: RegPrecise 3
Regulator type: Transcription factor
Size: 4 genes in 2 operons
Method: comparative genomics reconstruction; positions are relative to the first gene's start codon
Regulator family: GntR/Others
Regulator locus tag: SAV_6942
Regulog: SCO1410 - Streptomycetaceae

Regulated operons:
Operon SCO1410
  Site: GATCGTTGAACGATC at -65 (score 5.7)
  SCO1410 (SAV_6942): Transcriptional regulator, GntR family
Operon COG2814-COG4336-COG1540
  Site: GATCGTTCAACGATC at -205 (score 5.7)
  COG2814 (SAV_6941): Major facilitator superfamily transporter
  COG4336 (SAV_6940): hypothetical protein possibly connected to lactam utilization and allophanate hydrolase
  COG1540 (SAV_6939): Uncharacterized proteins, homologs of lactam utilization protein B
